Subunit: RPL17
Organism: Homo sapiens

Complexes listed under this subunit:
1. RPL17, RPL12, RPL4, ETF1 [PDB; PDB:5a8l]
2. Yph1-L: PES1, RSL1D1, RPL35A, RPL17, RPL4, RPL3, RPL5, EIF6, WDR5, RPL7A, RPL23, RPL8, GNL2, BOP1, WDR5B, RPL3L, GNL3, GTPBP4, WDR12, GNL3L, RSL24D1 [Compleat; PMID 12110181]